# transcription factor CWO
KEGG ortholog K27237
Symbol: CWO

## Pathways
  Circadian rhythm - fly (map04711)

## Functional classification
  KEGG Orthology (KO) > Brite Hierarchies > Protein families: genetic information processing > Transcription factors
  Transcription factors > Eukaryotic type > Basic helix-loop-helix (bHLH) > Hairy, Hairy/E(SPL)

## Genes in model organisms
  Drosophila melanogaster (fruit fly): cwo

## References
  Rivas GBS et al. CLOCKWORK ORANGE promotes CLOCK-CYCLE activation via the putative Drosophila ortholog of CLOCK INTERACTING PROTEIN CIRCADIAN. Curr Biol 31:4207-4218.e4 (2021) PMID:34331859
